SHISA5: pathway-derived functional interactions
Reactome functional interaction network. Organism: Homo sapiens.

SHISA5 acts on and is acted on by [activation, catalysis, same complex, shared input] FAM20C.
SHISA5 is acted on by [activation] FAM20A.